EPTC
Homo sapiens, Comparative Toxicogenomics Database, MeSH C036251

Interactions in context:
- ALOX15 gene SNP affects the susceptibility to EPTC (PMID 22919386)
